hydrophilic solute < 900 Da (cpd43923) in ModelSEED biochemistry

MetaCyc CPD-18254

Formed in:
- hydrophilic solute < 900 Da [outside] <=> hydrophilic solute < 900 Da [inside] (rxn58451)